Curated chemical-gene interactions, Comparative Toxicogenomics Database
Organism: Homo

The compound results in increased expression of mRNA:
- APC, CYSLTR1, DNAI1, EVA1B, FAS, ICA1, MANEA, MDM4, MED16, PTEN, SEC24D, SUGP2, TCEA1, ZBTB1 (PMID 17223147)

The compound results in decreased activity of protein:
- ACHE (PMID 17223147)

The compound results in decreased expression of protein:
- HSPA5 (PMID 17223147)

Compound: Paraoxon (MeSH D010261)
